MNXR123362: reaction in the MetaNetX namespace

Reaction: S-adenosyl-L-homocysteine + 5'-deoxyadenosine + 2 an oxidized [2Fe-2S] ferredoxin + a 2-methyladenine37 in tRNA + L-methionine = 2 S-adenosyl-L-methionine + 2 a reduced [2Fe-2S] ferredoxin + an adenine37 in tRNA
Mass and charge balanced.
Compounds:
- S-adenosyl-L-homocysteine (MNXM1102167; chebi:57856), C14H20N6O5S, charge 0, SMILES NC1=NC=NC2=C1N=CN2[C@@H]1O[C@H](CSCC[C@H]([NH3+])C(=O)[O-])[C@@H](O)[C@H]1O
- 5'-deoxyadenosine (MNXM1103313; chebi:17319), C10H13N5O3, charge 0, SMILES C[C@H]1O[C@@H](N2C=NC3=C2N=CN=C3N)[C@H](O)[C@@H]1O
- an oxidized [2Fe-2S] ferredoxin (MNXM20146; metacycM:Oxidized-2Fe-2S-Ferredoxins), Fe2S2*8, charge 2, SMILES [*][*][Fe+3]1([*][*])[S-2][Fe+3]([*][*])([*][*])[S-2]1
- a 2-methyladenine37 in tRNA (MNXM728420; metacycM:tRNA-2methyladenine-37), C11H13N5O10P2*2, charge -2, SMILES [*]OP(=O)([O-])OC[C@H]1O[C@@H](N2C=NC3=C(N)N=C(C)N=C32)[C@H](O)[C@@H]1OP(=O)([O-])O[*]
- L-methionine (MNXM738804; chebi:57844), C5H11NO2S, charge 0, SMILES CSCC[C@H]([NH3+])C(=O)[O-]
- S-adenosyl-L-methionine (MNXM1363767; chebi:59789), C15H23N6O5S, charge 1, SMILES C[S+](CC[C@H]([NH3+])C(=O)[O-])C[C@H]1O[C@@H](N2C=NC3=C2N=CN=C3N)[C@H](O)[C@@H]1O
- a reduced [2Fe-2S] ferredoxin (MNXM21524; metacycM:Reduced-2Fe-2S-Ferredoxins), Fe2S2*8, charge 1, SMILES [*][*][Fe+2]1([*][*])[S-2][Fe+3]([*][*])([*][*])[S-2]1
- an adenine37 in tRNA (MNXM97883; metacycM:tRNA-adenine-37), C10H11N5O10P2*2, charge -2, SMILES [*]OP(=O)([O-])OC[C@H]1O[C@@H](N2C=NC3=C(N)N=CN=C32)[C@H](O)[C@@H]1OP(=O)([O-])O[*]
EC numbers: 2.1.1

The same reaction in each source database:
- MetaCyc RXN0-7007: 2 S-adenosyl-L-methionine + an adenine37 in tRNA + 2 a reduced [2Fe-2S] ferredoxin => S-adenosyl-L-homocysteine + L-methionine + 5'-deoxyadenosine + a 2-methyladenine37 in tRNA + 2 an oxidized [2Fe-2S] ferredoxin
